Betaine
KEGG compound C00719
Also called: Trimethylaminoacetate; Glycine betaine; N,N,N-Trimethylglycine; Trimethylammonioacetate

[Properties]
* Formula: C5H11NO2
* Exact mass: 117.0790
* Mol weight: 117.15

[Reactions]
* Betaine aldehyde + NAD+ + H2O <=> Betaine + NADH + 2 H+ (R02565, EC 1.2.1.8)
* Betaine aldehyde + NADP+ + H2O <=> Betaine + NADPH + 2 H+ (R02566, EC 1.2.1.8)
* Betaine + L-Homocysteine <=> N,N-Dimethylglycine + L-Methionine (R02821, EC 2.1.1.5)
* Acetyl phosphate + Trimethylamine + Thioredoxin disulfide + H2O <=> Betaine + Orthophosphate + Thioredoxin (R07228, EC 1.21.4.4)
* S-Adenosyl-L-methionine + N,N-Dimethylglycine <=> S-Adenosyl-L-homocysteine + Betaine (R07244, EC 2.1.1.157, 2.1.1.161)
* Betaine aldehyde + Oxygen + H2O <=> Betaine + Hydrogen peroxide (R08211, EC 1.1.3.17)
* Choline + 2 Oxygen + H2O <=> Betaine + 2 Hydrogen peroxide (R08212, EC 1.1.3.17)
* 2 S-Adenosyl-L-methionine + Sarcosine <=> 2 S-Adenosyl-L-homocysteine + Betaine (R10061, EC 2.1.1.157)
* 3 S-Adenosyl-L-methionine + Glycine <=> 3 S-Adenosyl-L-homocysteine + Betaine (R10062, EC 2.1.1.162)
* [(1R)-1-Hydroxy-2-(trimethylamino)ethyl]phosphonate + Oxygen <=> Betaine + Orthophosphate (R12614, EC 1.13.11.90)
* Betaine + Co(I) corrinoid protein <=> N,N-Dimethylglycine + Methyl-Co(III) corrinoid protein (R12787, EC 2.1.1.376)
* Betaine + NADH + H+ + Oxygen <=> N,N-Dimethylglycine + NAD+ + Formaldehyde + H2O (R13016, EC 1.14.13.251)
* Betaine-CoA + H2O <=> Betaine + CoA (R13307, EC 3.1.2.33)

[Pathways]
* Glycine, serine and threonine metabolism (map00260)
* One carbon pool by folate (map00670)
* Metabolic pathways (map01100)
* ABC transporters (map02010)
* Folate transport and metabolism (map04981)

[Modules]
* Betaine biosynthesis, choline => betaine (M00555)
* Betaine metabolism, animals, betaine => glycine (M00974)
* Betaine degradation, bacteria, betaine => pyruvate (M00975)

[Networks]
* Glycine, serine and arginine metabolism (nt06033)

[Comment]
* Same as: D07523

[Cross-references]
* CAS: 107-43-7
* PubChem: 3985
* ChEBI: 17750
* KNApSAcK: C00007291
* PDB-CCD: BET[PDBj]
* J-GLOBAL: J5.058J
